ModelSEED biochemistry: EC 3.A.1

17 reactions.

D-ribose transport out via ABC system (rxn05644): H2O [inside] + ATP [inside] + D-Ribose [inside] => ADP [inside] + Phosphate [inside] + H+ [inside] + D-Ribose [outside]. EC 3.A.1.2.-; dG'0 -6.3 +/- 0.1 kcal/mol (eQuilibrator)
L-cystine transport via ABC system (rxn10415): H2O [inside] + ATP [inside] + L-Cystine [outside] => ADP [inside] + Phosphate [inside] + H+ [inside] + L-Cystine [inside]. EC 3.A.1.3.-; dG'0 -6.3 +/- 0.1 kcal/mol (eQuilibrator); Rhea 62576, 62577, 62578, 62579
rbs_214 (rxn11080): H2O [inside] + ATP [inside] + L-Cystine [outside] => ADP [inside] + Phosphate [inside] + H+ [inside] + L-Cystine [inside]. EC 3.A.1.3.-; dG'0 -6.3 +/- 0.1 kcal/mol (eQuilibrator); Rhea 62576, 62577, 62578, 62579; also called L-cystine transport via ABC system; obsolete duplicate of rxn10415
Dipeptide transport via ABC system (met-ala) (rxn05536): H2O [inside] + ATP [inside] + met-L-ala-L [outside] => ADP [inside] + Phosphate [inside] + H+ [inside] + met-L-ala-L [inside]. EC 3.A.1.5.-; dG'0 -6.3 +/- 0.1 kcal/mol (eQuilibrator); BiGG DIPEPabc12
Dipeptide transport via ABC system (gly-pro-L) (rxn05538): H2O [inside] + ATP [inside] + gly-pro-L [outside] => ADP [inside] + Phosphate [inside] + H+ [inside] + gly-pro-L [inside]. EC 3.A.1.5.-; dG'0 -6.3 +/- 0.1 kcal/mol (eQuilibrator); BiGG DIPEPabc14
Dipeptide transport via ABC system (ala-glu) (rxn05541): H2O [inside] + ATP [inside] + ala-L-glu-L [outside] => ADP [inside] + Phosphate [inside] + H+ [inside] + ala-L-glu-L [inside]. EC 3.A.1.5.-; dG'0 -6.3 +/- 0.1 kcal/mol (eQuilibrator); BiGG DIPEPabc3
Dipeptide transport via ABC system (ala-thr) (rxn05545): H2O [inside] + ATP [inside] + ala-L-Thr-L [outside] => ADP [inside] + Phosphate [inside] + H+ [inside] + ala-L-Thr-L [inside]. EC 3.A.1.5.-; dG'0 -6.3 +/- 0.1 kcal/mol (eQuilibrator); BiGG DIPEPabc7
Dipeptide transport via ABC system (gly-asn) (rxn05546): H2O [inside] + ATP [inside] + gly-asn-L [outside] => ADP [inside] + Phosphate [inside] + H+ [inside] + gly-asn-L [inside]. EC 3.A.1.5.-; dG'0 -6.3 +/- 0.1 kcal/mol (eQuilibrator); BiGG DIPEPabc8
Gly-Cys ABC transporters (rxn12848): H2O [inside] + ATP [inside] + Gly-Cys [outside] => ADP [inside] + Phosphate [inside] + H+ [inside] + Gly-Cys [inside]. EC 3.A.1.5.-; dG'0 -6.3 +/- 0.1 kcal/mol (eQuilibrator)
Gly-Leu ABC transporters (rxn12849): H2O [inside] + ATP [inside] + Gly-Leu [outside] => ADP [inside] + Phosphate [inside] + H+ [inside] + Gly-Leu [inside]. EC 3.A.1.5.-; dG'0 -6.3 +/- 0.1 kcal/mol (eQuilibrator)
Gly-Phe ABC transporters (rxn12850): H2O [inside] + ATP [inside] + Gly-Phe [outside] => ADP [inside] + Phosphate [inside] + H+ [inside] + Gly-Phe [inside]. EC 3.A.1.5.-; dG'0 -6.3 +/- 0.1 kcal/mol (eQuilibrator)
Gly-Try ABC transporters (rxn12851): H2O [inside] + ATP [inside] + Gly-Tyr [outside] => ADP [inside] + Phosphate [inside] + H+ [inside] + Gly-Tyr [inside]. EC 3.A.1.5.-; dG'0 -6.3 +/- 0.1 kcal/mol (eQuilibrator)
Glycine betaine transport via ABC system (rxn05181): H2O [inside] + ATP [inside] + BET [outside] => ADP [inside] + Phosphate [inside] + H+ [inside] + BET [inside]. EC 3.A.1.12.-; dG'0 -6.3 +/- 0.1 kcal/mol (eQuilibrator); MetaCyc TRANS-RXN-283; BiGG GLYBabc, GLYBabcpp; Rhea 32783, 32784, 32785, 32786; also called Betaine-ABC transport; betaine ABC transporter permease and substrate binding protein
Glycine betaine transport via ABC system (periplasm) (rxn08637): H2O [inside] + ATP [inside] + BET [outside] => ADP [inside] + Phosphate [inside] + H+ [inside] + BET [inside]. EC 3.A.1.12.-; dG'0 -6.3 +/- 0.1 kcal/mol (eQuilibrator); MetaCyc TRANS-RXN-283; BiGG GLYBabc, GLYBabcpp; Rhea 32783, 32784, 32785, 32786; also called Betaine-ABC transport; Glycine betaine transport via ABC system; betaine ABC transporter permease and substrate binding protein; glycine betaine transport via ABC system; obsolete duplicate of rxn05181, rxn11216
betaine ABC transporter permease and substrate binding protein (rxn11216): H2O [inside] + ATP [inside] + BET [outside] => ADP [inside] + Phosphate [inside] + H+ [inside] + BET [inside]. EC 3.A.1.12.-; dG'0 -6.3 +/- 0.1 kcal/mol (eQuilibrator); MetaCyc TRANS-RXN-283; BiGG GLYBabc, GLYBabcpp; Rhea 32783, 32784, 32785, 32786; also called Betaine-ABC transport; Glycine betaine transport via ABC system; glycine betaine transport via ABC system; obsolete duplicate of rxn05181, rxn08637
zinc transport via ABC system (rxn05150): H2O [inside] + ATP [inside] + Zn2+ [outside] => ADP [inside] + Phosphate [inside] + Zn2+ [inside] + H+ [inside]. EC 3.A.1.15.-, 7.2.2.s; dG'0 -6.3 +/- 0.1 kcal/mol (eQuilibrator); MetaCyc ABC-63-RXN; BiGG ZN2abc2, ZNabc, ZNabcpp; Rhea 29795, 29796, 29797, 29798; also called ABC-63-RXN.cp; Zinc-ABC transport; zinc (Zn+2) transport via ABC system; zinc transport in via ABC system
ABC-63-RXN.cp (rxn09392): H2O [inside] + ATP [inside] + Zn2+ [outside] => ADP [inside] + Phosphate [inside] + Zn2+ [inside] + H+ [inside]. EC 3.A.1.15.-, 7.2.2.s; dG'0 -6.3 +/- 0.1 kcal/mol (eQuilibrator); MetaCyc ABC-63-RXN; BiGG ZN2abc2, ZNabc, ZNabcpp; Rhea 29795, 29796, 29797, 29798; also called Zinc-ABC transport; zinc (Zn+2) transport via ABC system; zinc transport in via ABC system; zinc transport via ABC system; obsolete duplicate of rxn05150